Mafg (MGI:MGI:96911)
Organism: Mus musculus
Type: Gene Ontology causal activity model

Annotated activities:
- Mafg has DNA binding; input Nfe2l2 [physical interaction: PMID 14517290]
- Mafg has DNA binding [direct assay: PMID 12220541]
- Mafg acts causally upstream of or within regulation of epidermal cell differentiation [genetic interaction: PMID 15087497]
- Mafg acts causally upstream of or within regulation of cell population proliferation [mutant phenotype: PMID 9679061]
- Mafg acts causally upstream of or within adult behavior [mutant phenotype: PMID 9679061]
- Mafg acts causally upstream of or within in utero embryonic development [genetic interaction: PMID 15087497]